Category: Enterocytes
Organism: Homo sapiens
Source: PanglaoDB, cell type

Members (151):
- ABCC2, ABCG2, ABCG5, ABCG8, ABHD11, ACSL5, ALDOB, ALPI, ANPEP, APOA1, APOA4, APOB, APOBEC1, APOC3, AQP1, AQP10, AQP11, AQP7, AQP8, ART3, ASCL2, ASPN, BEST4, CA1, CASP6, CBR1, CCL25, CD36, CD55, CDC42EP5, CDH17, CDH19, CDO1, CDX1, CDX2, CEACAM1, CLDN15, COL18A1, COL20A1, CPS1, CREB3L3, CTRB1, CYBRD1, CYP3A4, CYP3A7, DAB1, DEGS2, DGAT1, DGAT2, DMBT1
- DPP4, EHF, ELF3, EPHX2, FABP1, FABP2, FABP6, FAHD1, FBP2, FERMT1, FLOT2, FUOM, G0S2, GATA4, GFRA2, GLS, GSTA1, GSTM3, GULP1, HMOX1, HNF4A, ISX, KHK, KLF5, KRT20, KRTCAP3, L1CAM, LCT, LGALS2, LYPD8, MAOA, MEP1A, MOGAT2, MTTP, MUC13, MUC17, MUC3A, MYO1A, NKD2, NLRP6, NPC1L1, NR1H4, NR5A2, O35622, OTC, P13634, PDHA1, PDZK1, PHGR1, PLIN2
- PLIN3, PMEPA1, PPARG, PPP1R14D, PRAP1, PRR15L, PRSS2, PRSS3, Q5G865, Q8C1T8, Q9D0T7, Q9QUK9, RBP2, REG3A, RGMB, RNF186, S100G, SDSL, SI, SLC10A2, SLC11A2, SLC15A1, SLC23A1, SLC26A2, SLC26A3, SLC28A1, SLC28A2, SLC2A2, SLC2A5, SLC30A10, SLC35F1, SLC39A5, SLC40A1, SLC51A, SLC51B, SLC52A1, SLC5A1, SMOC2, SOX10, SPON2, TM4SF5, TM6SF2, TMC4, TMEM45B, TREH, TRPM6, TTC7A, UGT2B17, VDR, VIL1
- VNN1